# 5PTASE2, Type I inositol-1,4,5-trisphosphate 5-phosphatase 2 (Arabidopsis thaliana)

Lipid-related gene in the LIPID MAPS Proteome Database (LMP011417). Gene ID 827526. UniProt Q9FUR2.

Synonyms: 4; 5)P3 5-PHOSPHATASE II; 5PTASE2; AT5PTASE2; INOSITOL POLYPHOSPHATE 5-PHOSPHATASE II; INOSITOL(1; IP5PII; myo-inositol polyphosphate 5-phosphatase 2; T6K21.190; T6K21_190
Alternate names: Type I inositol-1,4,5-trisphosphate 5-phosphatase 2
EC Number: 3.1.3.56
Summary: Encodes an inositol polyphosphate 5-phosphatase that appears to have Type I activity. It can dephosphorylate IP3(inositol(1,4,5)P3) and IP4 (inositol(1,3,4,5)P4), but it does not appear to be active against phosphatidylinositol 4,5 bisphosphate. Overexpression of this gene renders plants insensitive to ABA in germination and growth assays.
Catalytic Activity: 1D-myo-inositol 1,3,4,5-tetrakisphosphate + H(2)O = 1D-myo-inositol 1,3,4-trisphosphate + phosphate. {ECO:0000269 PubMed:11340187}.
Catalytic Activity: D-myo-inositol 1,4,5-trisphosphate + H(2)O = myo-inositol 1,4-bisphosphate + phosphate. {ECO:0000269 PubMed:11340187}.
Function: Seems to be involved in the abscisic acid (ABA) signaling pathway. Has phosphatase activity toward Ins(1,4,5)P3 and Ins(1,3,4,5)P4, but not toward PtdIns(4,5)P2. {ECO:0000269 PubMed:11340187}.
Similarity: Belongs to the inositol 1,4,5-trisphosphate 5- phosphatase type I family. {ECO:0000305}.
Reactome pathways: Rho GTPase cycle; Signaling by Rho GTPases; Synthesis of IP2, IP, and Ins in the cytosol; Synthesis of IP3 and IP4 in the cytosol
GO function: inositol-1,3,4,5-tetrakisphosphate 5-phosphatase activity (IEA); inositol-1,4,5-trisphosphate 5-phosphatase activity (IEA); inositol-polyphosphate 5-phosphatase activity (IDA)
GO process: abscisic acid-activated signaling pathway (IEA); inositol phosphate dephosphorylation (IDA); inositol trisphosphate metabolic process (IMP); phosphatidylinositol dephosphorylation (IEA); response to abscisic acid (IMP); seed germination (IMP)
Domains: Endonuclease/exonuclease/phosphatase; Inositol polyphosphate-related phosphatase